Protein arginine N-methyltransferase 5 (gene PRMT5, UniProt Q8CIG8, HMDBP13357); also called Prmt5, Histone-arginine N-methyltransferase PRMT5, Jak-binding protein 1, Shk1 kinase-binding protein 1 homolog, SKB1 homolog

Organism: Mus musculus
EC: 2.1.1.320
Specific function: Arginine methyltransferase that can both catalyze the formation of omega-N monomethylarginine (MMA) and symmetrical dimethylarginine (sDMA), with a preference for the formation of MMA (PubMed:15485929, PubMed:19584108, PubMed:19858291, PubMed:21917714, PubMed:23133559, PubMed:28263986). Specifically mediates the symmetrical dimethylation of arginine residues in the small nuclear ribonucleoproteins Sm D1 (SNRPD1) and Sm D3 (SNRPD3); such methylation being required for the assembly and biogenesis of snRNP core particles. Methylates SUPT5H and may regulate its transcriptional elongation properties. Mono- and dimethylates arginine residues of myelin basic protein (MBP) in vitro. May play a role in cytokine-activated transduction pathways. Negatively regulates cyclin E1 promoter activity and cellular proliferation (By similarity). Methylates histone H2A and H4 'Arg-3' during germ cell development (PubMed:16699504). Methylates histone H3 'Arg-8', which may repress transcription (PubMed:15485929). Methylates the Piwi proteins (PIWIL1, PIWIL2 and PIWIL4), methylation of Piwi proteins being required for the interaction with Tudor domain-containing proteins and subsequent localization to the meiotic nuage (PubMed:19584108). Methylates RPS10 (By similarity). Attenuates EGF signaling through the MAPK1/MAPK3 pathway acting at 2 levels. First, monomethylates EGFR; this enhances EGFR 'Tyr-1197' phosphorylation and PTPN6 recruitment, eventually leading to reduced SOS1 phosphorylation. Second, methylates RAF1 and probably BRAF, hence destabilizing these 2 signaling proteins and reducing their catalytic activity (PubMed:21917714). Required for induction of E-selectin and VCAM-1, on the endothelial cells surface at sites of inflammation. Methylates HOXA9. Methylates and regulates SRGAP2 which is involved in cell migration and differentiation (By similarity). Acts as a transcriptional corepressor in CRY1-mediated repression of the core circadian component PER1 by regulating the H4R3 dimethylation at the PER1 promoter (PubMed:23133559). Methylates GM130/GOLGA2, regulating Golgi ribbon formation. Methylates H4R3 in genes involved in glioblastomagenesis in a CHTOP- and/or TET1-dependent manner (By similarity). Symmetrically methylates POLR2A, a modification that allows the recruitment to POLR2A of proteins including SMN1/SMN2 and SETX. This is required for resolving RNA-DNA hybrids created by RNA polymerase II, that form R-loop in transcription terminal regions, an important step in proper transcription termination (By similarity). Along with LYAR, binds the promoter of gamma-globin HBG1/HBG2 and represses its expression (By similarity). Symmetrically methylates NCL (By similarity). Methylates TP53; methylation might possibly affect TP53 target gene specificity (By similarity). Involved in spliceosome maturation and mRNA splicing in prophase I spermatocytes through the catalysis of the symmetrical arginine dimethylation of SNRPB (small nuclear ribonucleoprotein-associated protein) and the interaction with tudor domain-containing protein TDRD6 (PubMed:28263986).
Domains: PRMT5 (PF05185), PRMT5_C (PF17286), PRMT5_TIM (PF17285)

Reactions:
S-Adenosylmethionine + arginine-[histone] = S-Adenosylhomocysteine + N(omega)-methyl-arginine-[histone] (experimental data)

Associated metabolites:
Dimethylarginine

Gene Ontology:
Biological process: histone arginine methylation; circadian regulation of gene expression; protein methylation; regulation of ERK1 and ERK2 cascade; spliceosomal snRNP assembly; negative regulation of transcription from RNA polymerase II promoter; histone H4-R3 methylation; endothelial cell activation; regulation of DNA methylation; peptidyl-arginine methylation; positive regulation of oligodendrocyte differentiation; DNA-templated transcription, termination; regulation of transcription, DNA-dependent; Golgi ribbon formation; negative regulation of cell differentiation; peptidyl-arginine N-methylation; positive regulation of adenylate cyclase-inhibiting dopamine receptor signaling pathway
Cellular component: protein-containing complex; methylosome; histone methyltransferase complex; cytosol; cytoplasm; nucleus; Golgi apparatus; nucleoplasm
Molecular function: histone-arginine N-methyltransferase activity; identical protein binding; protein heterodimerization activity; methyltransferase activity; histone methyltransferase activity (H4-R3 specific); protein-arginine N-methyltransferase activity; transcription corepressor activity; chromatin binding; protein-arginine omega-N symmetric methyltransferase activity; protein-containing complex binding; ribonucleoprotein complex binding; p53 binding; E-box binding; methyl-CpG binding

References:
PMID 15489334, PMID 10531356, PMID 16141072, PMID 15485929, PMID 21183079, PMID 16699504, PMID 19584108, PMID 19858291, PMID 22872859, PMID 22193545, PMID 23133559, PMID 28263986